MNXR103680: RE2453

Reaction: hydrogencarbonate (MNXM1094693) + (2E)-2-methylbut-2-enoyl-CoA (MNXM1364002) + ATP (MNXM3) = 2-methylglutaconyl-CoA (MNXM164152) + H(+) (MNXM1) + ADP (MNXM40333) + phosphate (MNXM9)
Mass and charge balanced.
Compounds:
- hydrogencarbonate (MNXM1094693; chebi:17544), CHO3, charge -1, SMILES [H]OC(=O)[O-]
- (2E)-2-methylbut-2-enoyl-CoA (MNXM1364002; chebi:57337), C26H38N7O17P3S, charge -4, SMILES C/C=C(\C)C(=O)SCCNC(=O)CCNC(=O)[C@H](O)C(C)(C)COP(=O)([O-])OP(=O)([O-])OC[C@H]1O[C@@H](N2C=NC3=C2N=CN=C3N)[C@H](O)[C@@H]1OP(=O)([O-])[O-]
- ATP (MNXM3; chebi:30616), C10H12N5O13P3, charge -4, SMILES NC1=NC=NC2=C1N=CN2[C@@H]1O[C@H](COP(=O)([O-])OP(=O)([O-])OP(=O)([O-])[O-])[C@@H](O)[C@H]1O
- 2-methylglutaconyl-CoA (MNXM164152; vmhM:CE5875), C27H37N7O19P3S, charge -5, SMILES C/C(=C\CC(=O)[O-])C(=O)SCCN=C([O-])CCN=C([O-])[C@@H](O)C(C)(C)COP(=O)(O)OP(=O)(O)OC[C@@H]1O[C@H](N2C=NC3=C(N)N=CN=C32)[C@@H](O)[C@H]1OP(=O)([O-])[O-]
- H(+) (MNXM1; mnx:PROTON), H, charge 1, SMILES [H+]
- ADP (MNXM40333; chebi:456216), C10H12N5O10P2, charge -3, SMILES NC1=NC=NC2=C1N=CN2[C@@H]1O[C@H](COP(=O)([O-])OP(=O)([O-])[O-])[C@@H](O)[C@H]1O
- phosphate (MNXM9; chebi:43474), HO4P, charge -2, SMILES [H]OP(=O)([O-])[O-]

The same reaction in each source database:
- BiGG RE2453M (RE2453): ADP C10H12N5O10P2 + H+ + Phosphate + 2-methylglutaconyl-CoA = ATP C10H12N5O13P3 + Bicarbonate + Trans-2-Methylbut-2-enoyl-CoA
- VMH RE2453M: ATP + Bicarbonate + 2-methylcrotonoyl-CoA(4-) => h + ADP + hydrogenphosphate + 2-methylglutaconyl-CoA
